Organism: Escherichia coli K-12 MG1655
Source: RegulonDB 14.5
Regulator type: transcription factor
Targets: 4 genes (4 activated, 0 repressed, 0 both)
Site symmetry: inverted-repeat

Regulated transcription units and genes:
- fhuE: fhuE, ferric coprogen/ferric rhodotorulic acid outer membrane transporter
    activator; weak evidence (chip-pcr evidence used in manual assertion; quantitative reverse transcription polymerase chain reaction evidence). PMID 39324809
- fhuF: fhuF, ferric-siderophore reductase FhuF
    activator; weak evidence (chip-pcr evidence used in manual assertion; quantitative reverse transcription polymerase chain reaction evidence). PMID 39324809
- nfeF: nfeF, NADPH-dependent Fe(3+)-chelate reductase
    activator; unrated evidence (quantitative reverse transcription polymerase chain reaction evidence). PMID 39324809
- cirA: cirA, ferric catecholate outer membrane transporter CirA
    activator; weak evidence (chip-pcr evidence used in manual assertion; quantitative reverse transcription polymerase chain reaction evidence). PMID 39324809

Regulon: YgaV regulon
Encoded by: ygaV
Also called: YgaV
Active forms: YgaV
